MNXR96603: Choline phosphotransferase (C18:1, C18:2)

Reaction: CDP-choline (MNXM1103046) + Diacylglycerol (homo sapiens, C18:1, C18:2) (MNXM145897) = CMP (MNXM1103302) + Phosphatidylcholine (homo sapiens, C18:1, C18:2) (MNXM147269)
Not balanced or not checked.
Compounds:
- CDP-choline (MNXM1103046; chebi:58779), C14H25N4O11P2, charge -1, SMILES C[N+](C)(C)CCOP(=O)([O-])OP(=O)([O-])OC[C@H]1O[C@@H](N2C=CC(N)=NC2=O)[C@H](O)[C@@H]1O
- Diacylglycerol (homo sapiens, C18:1, C18:2) (MNXM145897; biggM:dag_hs_18_1_18_2)
- CMP (MNXM1103302; chebi:60377), C9H12N3O8P, charge -2, SMILES NC1=NC(=O)N([C@@H]2O[C@H](COP(=O)([O-])[O-])[C@@H](O)[C@H]2O)C=C1
- Phosphatidylcholine (homo sapiens, C18:1, C18:2) (MNXM147269; biggM:pchol_hs_18_1_18_2)

The same reaction in each source database:
- BiGG CEPTC_18_1_18_2 (Choline phosphotransferase (C18:1, C18:2)): CMP C9H12N3O8P + H+ + Phosphatidylcholine (homo sapiens, C18:1, C18:2) = CDPcholine C14H25N4O11P2 + Diacylglycerol (homo sapiens, C18:1, C18:2)
